tRNA (cpd11615) in ModelSEED biochemistry

formula C15H23O16P2R3, charge -2, mass 524.0

Synonyms: tRNA(n); tRNA(n+1); transfer RNA

KEGG C00066

Formed in:
- Phosphatidylglycerol + L-Alanyl-tRNA <=> 3-O-L-Alanyl-1-O-phosphatidylglycerol + tRNA (rxn06301, EC 2.3.2.11)
- L-Lysyl-tRNA + Phosphatidylglycerol <=> tRNA + 3-Phosphatidyl-1'-(3'-O-L-lysyl)glycerol (rxn06481, EC 2.3.2.3)
- Protein + L-Leucyl-tRNA <=> tRNA + L-Leucyl-protein (rxn06491, EC 2.3.2.6)
- Protein + L-Arginyl-tRNA <=> tRNA + L-Arginyl-protein (rxn06511, EC 2.3.2.8)
- H2O + N-Substituted aminoacyl-tRNA <=> H+ + tRNA + N-Substituted amino acid (rxn06624, EC 3.1.1.29)
- UDP-N-acetylmuramoyl-L-alanyl-D-glutamyl-L-lysyl-D-alanyl-D-alanine + L-Alanyl-tRNA <=> H+ + UDP-N-acetylmuramoyl-L-alanyl-D-glutamyl-N6-(L-alanyl)-L-lysyl-D- alanyl-D-alanine + tRNA (rxn06745, EC 2.3.2.10)
- Phosphatidylglycerol + Aminoacyl-tRNA <=> tRNA + Aminoacyl-phosphatidylglycerol (rxn06763)
- Peptidyl-tRNA + Aminoacyl-tRNA <=> H+ + tRNA + Peptidyl-aminoacyl-tRNA (rxn06764, EC 2.3.2.12)
- UDPMurAc(oyl-L-Ala-D-gamma-Glu-L-Lys-D-Ala-D-Ala) + L-Alanyl-tRNA <=> H+ + UDP-N-acetylmuramoyl-L-alanyl-D-glutamyl-N6-(L-alanyl)-L-lysyl-D- alanyl-D-alanine + tRNA (rxn14201)
- H2O + N-Substituted aminoacyl-tRNA <=> ADP + tRNA + N-Substituted amino acid (rxn31678, EC 3.1.1.29)
Consumed in:
- S-Adenosyl-L-methionine + tRNA <=> S-Adenosyl-homocysteine + tRNA containing thymine (rxn05861, EC 2.1.1.35)
- S-Adenosyl-L-methionine + tRNA <=> S-Adenosyl-homocysteine + tRNA containing 5-methylcytosine (rxn05862, EC 2.1.1.29)
- S-Adenosyl-L-methionine + tRNA <=> S-Adenosyl-homocysteine + tRNA containing N1-methyladenine (rxn05863, EC 2.1.1.36)
- S-Adenosyl-L-methionine + tRNA <=> S-Adenosyl-homocysteine + tRNA containing N1-methylguanine (rxn05864, EC 2.1.1.31)
- S-Adenosyl-L-methionine + tRNA <=> S-Adenosyl-homocysteine + tRNA containing N2-methylguanine (rxn05865, EC 2.1.1.32)
- S-Adenosyl-L-methionine + tRNA <=> S-Adenosyl-homocysteine + tRNA containing N6-methyladenine (rxn05866, EC 2.1.1.55)
- S-Adenosyl-L-methionine + tRNA <=> S-Adenosyl-homocysteine + tRNA containing N7-methylguanine (rxn05867, EC 2.1.1.33)
- S-Adenosyl-L-methionine + tRNA <=> S-Adenosyl-homocysteine + tRNA containing 5-methylaminomethyl-2-thiouridylate (rxn05868, EC 2.1.1.61)
- Isopentenyldiphosphate + tRNA <=> PPi + tRNA containing 6-isopentenyladenosine (rxn05933, EC 2.5.1.8)
- S-Adenosyl-L-methionine + tRNA <=> S-Adenosyl-homocysteine + tRNA containing 2'-O-methylguanosine (rxn06279, EC 2.1.1.34)
- ATP + L-Asparagine + tRNA <=> PPi + AMP + H+ + Asn-tRNA(Asn) (rxn12891)
- ATP + L-Tryptophan + tRNA <=> PPi + AMP + L-Tryptophanyl-tRNA(Trp) (rxn13033)
- ATP [inside] + L-Asparagine [outside] + tRNA [inside] <=> PPi [inside] + AMP [inside] + H+ [inside] + Asn-tRNA(Asn) [inside] (rxn13173)
- DMAPP + tRNA <=> PPi + tRNA containing 6-isopentenyladenosine (rxn14073, EC 2.5.1.75)